JWS Online model ouzounoglou1-user


ouzounoglou1

In silico modeling of the effects of alpha-synuclein oligomerization on dopaminergic neuronal homeostasis.

  • Eleftherios Ouzounoglou
  • Dimitrios Kalamatianos
  • Evangelia Emmanouilidou
  • Maria Xilouri
  • Leonidas Stefanis
  • Kostas Vekrellis
  • Elias S Manolakos
BMC Syst Biol 2014; 8 : 54
Abstract
BACKGROUND: Alpha-synuclein (ASYN) is central in Parkinson's disease (PD) pathogenesis. Converging pieces of evidence suggest that the levels of ASYN expression play a critical role in both familial and sporadic Parkinson's disease. ASYN fibrils are the main component of inclusions called Lewy Bodies (LBs) which are found mainly in the surviving neurons of the substantia nigra. Despite the accumulated knowledge regarding the involvement of ASYN in molecular mechanisms underlying the development of PD, there is much information missing which prevents understanding the causes of the disease and how to stop its progression.
RESULTS: Using a Systems Biology approach, we develop a biomolecular reactions model that describes the intracellular ASYN dynamics in relation to overexpression, post-translational modification, oligomerization and degradation of the protein. Especially for the proteolysis of ASYN, the model takes into account the biological knowledge regarding the contribution of Chaperone Mediated Autophagy (CMA), macro-autophagic and proteasome pathways in the protein's degradation. Importantly, inhibitory phenomena, caused by ASYN, concerning CMA (more specifically the lysosomal-associated membrane protein 2a, abbreviated as Lamp2a receptor, which is the rate limiting step of CMA) and the proteasome are carefully modeled. The model is validated by simulation studies of known experimental overexpression data from SH-SY5Y cells and the unknown model parameters are estimated either computationally or by experimental fitting. The calibrated model is then tested under three hypothetical intervention scenarios and in all cases predicts increased cell viability that agrees with experimental evidence. The biomodel has been annotated and is made available in SBML format.
CONCLUSIONS: The mathematical model presented here successfully simulates the dynamic phenomena of ASYN overexpression and oligomerization and predicts the biological system's behavior in a number of scenarios not used for model calibration. It allows, for the first time, to qualitatively estimate the protein levels that are capable of deregulating proteolytic homeostasis. In addition, it can help form new hypotheses for intervention that could be tested experimentally.

1.0 dimensionless
1.0 item
Compartments (id, dimensions, size)
c1 Cytosol 3.0 1.0
c2 M/autophagy&OtherLysDegrPath 3.0 1.0
c3 Lysosome 3.0 1.0
Species (id, initial quantity, compartment)
s1 DopModWTasyn5 8.0 c1 (Cytosol)
s107 WTasyn2merM/Adegr 0.0 c2 (M/autophagy&OtherLysDegrPath)
s108 WTasyn3merM/Adegr 0.0 c2 (M/autophagy&OtherLysDegrPath)
s109 WTasyn4merM/Adegrr 0.0 c2 (M/autophagy&OtherLysDegrPath)
s110 WTasyn5merM/Adegr 0.0 c2 (M/autophagy&OtherLysDegrPath)
s111 WTasyn6merM/Adegr 0.0 c2 (M/autophagy&OtherLysDegrPath)
s112 WTasyn7merM/Adegr 0.0 c2 (M/autophagy&OtherLysDegrPath)
s113 WTasyn8merM/Adegr 0.0 c2 (M/autophagy&OtherLysDegrPath)
s17 WTasyn 1650.0 c1 (Cytosol)
s18 WTasyn2 22.0 c1 (Cytosol)
s2 DopModWTasyn4 8.0 c1 (Cytosol)
s20 WTasyn3 8.0 c1 (Cytosol)
s200 Dopamine_degraded 0.0 c1 (Cytosol)
s21 DopModWTasyn6 8.0 c1 (Cytosol)
s211 WTasyn2merCMADegr 0.0 c3 (Lysosome)
s213 WTasynCMADegr 0.0 c3 (Lysosome)
s22 Dopamine 750.0 c1 (Cytosol)
s23 WTasyn5 8.0 c1 (Cytosol)
s24 WTasyn4 8.0 c1 (Cytosol)
s25 DopModWTasyn7 8.0 c1 (Cytosol)
s26 DopModWTasyn8 8.0 c1 (Cytosol)
s27 DopModWTasyn9 8.0 c1 (Cytosol)
s29 WTasyn9 8.0 c1 (Cytosol)
s3 SOURCE 1.0 c1 (Cytosol)
s30 WTasyn8 8.0 c1 (Cytosol)
s31 WTasyn7 8.0 c1 (Cytosol)
s32 WTasyn6 8.0 c1 (Cytosol)
s33 HigherWTasynSPC 0.0 c1 (Cytosol)
s35 Proteasome 1500.0 c1 (Cytosol)
s381 ProtWTasyn3 0.0 c1 (Cytosol)
s383 ProtWTasyn4 0.0 c1 (Cytosol)
s385 ProtWTasyn5 0.0 c1 (Cytosol)
s387 ProtWTasyn6 0.0 c1 (Cytosol)
s389 ProtWTasyn7 0.0 c1 (Cytosol)
s391 ProtWTasyn8 0.0 c1 (Cytosol)
s393 ProtWTasyn9 0.0 c1 (Cytosol)
s445 DopModWTasyn2merM/Adegr 0.0 c2 (M/autophagy&OtherLysDegrPath)
s446 DopModWTasyn3merM/Adegr 0.0 c2 (M/autophagy&OtherLysDegrPath)
s447 DopModWTasyn4merM/Adegr 0.0 c2 (M/autophagy&OtherLysDegrPath)
s448 DopModWTasyn6merM/Adegr 0.0 c2 (M/autophagy&OtherLysDegrPath)
s451 DopModWTasyn8merM/Adegr 0.0 c2 (M/autophagy&OtherLysDegrPath)
s473 ProtDopModWTasyn3 0.0 c1 (Cytosol)
s474 ProtDopModWTasyn4 0.0 c1 (Cytosol)
s475 ProtDopModWTasyn5 0.0 c1 (Cytosol)
s476 ProtDopModWTasyn6 0.0 c1 (Cytosol)
s477 ProtDopModWTasyn7 0.0 c1 (Cytosol)
s478 ProtDopModWTasyn8 0.0 c1 (Cytosol)
s479 ProtDopModWTasyn9 0.0 c1 (Cytosol)
s482 DopModWTasyn2merOnLamp 0.0 c3 (Lysosome)
s483 DopModWTasyn3merOnLamp 0.0 c3 (Lysosome)
s484 DopModWTasyn4merOnLamp 0.0 c3 (Lysosome)
s489 DopModWTasyn7merOnLamp 0.0 c3 (Lysosome)
s490 DopModWTasyn6merOnLamp 0.0 c3 (Lysosome)
s491 DopModWTasyn5merOnLamp 0.0 c3 (Lysosome)
s492 DopModWTasyn8merOnLamp 0.0 c3 (Lysosome)
s493 DopModWTasyn9merOnLamp 0.0 c3 (Lysosome)
s494 WTasyn3merOnLamp 0.0 c3 (Lysosome)
s495 WTasyn4merOnLamp 0.0 c3 (Lysosome)
s496 WTasyn5merOnLamp 0.0 c3 (Lysosome)
s498 WTasyn6merOnLamp 0.0 c3 (Lysosome)
s499 WTasyn7merOnLamp 0.0 c3 (Lysosome)
s5 DopModWTasyn3 8.0 c1 (Cytosol)
s500 WTasyn8merOnLamp 0.0 c3 (Lysosome)
s501 WTasyn9merOnLamp 0.0 c3 (Lysosome)
s502 ProtWTasynHigherSPC 0.0 c1 (Cytosol)
s51 Lamp2a 200.0 c3 (Lysosome)
s517 WTasyn4 0.0 c2 (M/autophagy&OtherLysDegrPath)
s518 WTasyn5 0.0 c2 (M/autophagy&OtherLysDegrPath)
s519 WTasyn6 0.0 c2 (M/autophagy&OtherLysDegrPath)
s52 WTasyn 0.0 c3 (Lysosome)
s520 WTasyn3 0.0 c2 (M/autophagy&OtherLysDegrPath)
s521 WTasyn2 0.0 c2 (M/autophagy&OtherLysDegrPath)
s522 WTasyn7 0.0 c2 (M/autophagy&OtherLysDegrPath)
s523 WTasyn8 0.0 c2 (M/autophagy&OtherLysDegrPath)
s524 DopModWTasyn7merM/Adegr 0.0 c2 (M/autophagy&OtherLysDegrPath)
s525 DopModWTasyn8 0.0 c2 (M/autophagy&OtherLysDegrPath)
s526 DopModWTasyn7 0.0 c2 (M/autophagy&OtherLysDegrPath)
s527 DopModWTasyn2 0.0 c2 (M/autophagy&OtherLysDegrPath)
s528 DopModWTasyn6 0.0 c2 (M/autophagy&OtherLysDegrPath)
s529 DopModWTasyn5 0.0 c2 (M/autophagy&OtherLysDegrPath)
s53 WTasyn2 0.0 c3 (Lysosome)
s530 DopModWTasyn4 0.0 c2 (M/autophagy&OtherLysDegrPath)
s531 DopModWTasyn3 0.0 c2 (M/autophagy&OtherLysDegrPath)
s533 WTasyn 0.0 c2 (M/autophagy&OtherLysDegrPath)
s535 DopModWTasyn 0.0 c2 (M/autophagy&OtherLysDegrPath)
s536 DopModWTasynOnLamp 0.0 c3 (Lysosome)
s6 DopModWTasyn2 0.0 c1 (Cytosol)
s7 DopModWTasyn 953.0 c1 (Cytosol)
s78 WTasyndegr 0.0 c3 (Lysosome)
s85 WTasyn2degr 0.0 c3 (Lysosome)

Reactions (id, equation, then rate law)
re1 WTasynSynthesis s3 > s17

c1 * k1 * s3
re10 4merForm s20 + s17 > s24

c1 * k_OligomerForm * s20 * s17
re100 WTasyn8merFormOnLamp s17 + s499 > s500

k_OligomerForm * s17 * s499
re101 WTasyn9merFormOnLamp s17 + s500 > s501

k_OligomerForm * s17 * s500
re102 ProtFree3merWT s381 > s35

c1 * k_ProtOligDegr * s381
re103 ProtFree4merWT s383 > s35

c1 * k_ProtOligDegr * s383
re104 ProtFree5merWT s385 > s35

c1 * k_ProtOligDegr * s385
re105 ProtFree6merWT s387 > s35

c1 * k_ProtOligDegr * s387
re106 ProtFree7merWT s389 > s35

c1 * k_ProtOligDegr * s389
re107 ProtFree8merWT s391 > s35

c1 * k_ProtOligDegr * s391
re108 ProtFree9merWT s393 > s35

c1 * k_ProtOligDegr * s393
re109 ProtFree3merDopWT s473 > s35

c1 * k_ProtOligDegr * s473
re11 3merProtBind s20 + s35 > s381

c1 * k_ProteasomeBind * s20 * s35
re110 ProtFree4merDopWT s474 > s35

c1 * k_ProtOligDegr * s474
re111 ProtFree5merDopWT s475 > s35

c1 * k_ProtOligDegr * s475
re112 ProtFree6merDopWT s476 > s35

c1 * k_ProtOligDegr * s476
re113 ProtFree7merDopWT s477 > s35

c1 * k_ProtOligDegr * s477
re114 ProtFree8merDopWT s478 > s35

c1 * k_ProtOligDegr * s478
re115 ProtFree9merDopWT s479 > s35

c1 * k_ProtOligDegr * s479
re116 WTasynHigherPSCprotInh s33 + s35 > s502

c1 * k_ProteasomeBind * s33 * s35
re117 DopMod9merDis s27 > s26 + s7

c1 * k_DisRate * s27
re118 DopMod8merDis s26 > s25 + s7

c1 * k_DisRate * s26
re119 DopMod7merDis s25 > s21 + s7

c1 * k_DisRate * s25
re12 AutophagosomeUptakeWTasyn4mer s24 > s517

k_OligAutophagUptake * s24
re120 DopMod6merDis s21 > s1 + s7

c1 * k_DisRate * s21
re121 DopMod4merDis s2 > s5 + s7

c1 * k_DisRate * s2
re122 DopMod5merDis s1 > s2 + s7

c1 * k_DisRate * s1
re123 DopMod3merDis s5 > s6 + s7

c1 * k_DisRate * s5
re124 DopMod2merDis s6 > {2.0}s7

c1 * k_DisRate * s6
re125 9merDis s29 > s17 + s30

c1 * k_DisRate * s29
re126 8merDis s30 > s31 + s17

c1 * k_DisRate * s30
re127 7merDis s31 > s32 + s17

c1 * k_DisRate * s31
re128 6merDis s32 > s17 + s23

c1 * k_DisRate * s32
re129 5merDis s23 > s24 + s17

c1 * k_DisRate * s23
re13 5merForm s24 + s17 > s23

c1 * k_OligomerForm * s24 * s17
re130 4merDis s24 > s20 + s17

c1 * k_DisRate * s24
re131 3merDis s20 > s18 + s17

c1 * k_DisRate * s20
re132 2merDis s18 > {2.0}s17

c1 * k_DisRate * s18
re133 AggregGrowth s33 + s17 > s33

c1 * k1 * s33 * s17
re134 AutophagosomeUptakeWTasyn s17 > s533

k_OligAutophagUptake * s17
re135 M/autophagyWTasyn1Degr s533 > s107

c2 * k_M_autophagyDegr * s533
re136 DopModAutophagosomeUptake s7 > s535

k_OligAutophagUptake * s7
re137 M/autophagyDopModWTasyn1Degr s535 > s445

c2 * k_M_autophagyDegr * s535
re14 4merProtBind s24 + s35 > s383

c1 * k_ProteasomeBind * s24 * s35
re15 AutophagosomeUptakeWTasyn5mer s23 > s518

k_OligAutophagUptake * s23
re16 6merForm s23 + s17 > s32

c1 * k_OligomerForm * s23 * s17
re17 5merProtBind s23 + s35 > s385

c1 * k_ProteasomeBind * s23 * s35
re18 WTasyn5merBindOnLamp s23 + s51 > s496

k_WTOligBindOnLamp * s23 * s51
re19 AutophagosomeUptakeWTasyn6mer s32 > s519

k_OligAutophagUptake * s32
re2 DopProduction s3 > s22

c1 * k1 * s3
re20 7merForm s32 + s17 > s31

c1 * k_OligomerForm * s32 * s17
re21 6merProtBind s32 + s35 > s387

c1 * k_ProteasomeBind * s32 * s35
re22 AutophagosomeUptakeWTasyn7mer s31 > s522

k_OligAutophagUptake * s31
re23 8merForm s31 + s17 > s30

c1 * k_OligomerForm * s31 * s17
re24 7merProtBind s31 + s35 > s389

c1 * k_ProteasomeBind * s31 * s35
re25 WTasyn7merBindOnLamp s31 + s51 > s499

k_WTOligBindOnLamp * s31 * s51
re26 AutophagosomeUptakeWTasyn8mer s30 > s523

k_OligAutophagUptake * s30
re27 9merForm s30 + s17 > s29

c1 * k_OligomerForm * s30 * s17
re28 8merProtBind s30 + s35 > s391

c1 * k_ProteasomeBind * s30 * s35
re29 9merProtBind s29 + s35 > s393

c1 * k_ProteasomeBind * s29 * s35
re3 2merForm {2.0}s17 > s18

c1 * k_2merForm * pow(s17, 2)
re30 WTasyn9merBindOnLamp s29 + s51 > s501

k_WTOligBindOnLamp * s29 * s51
re31 DopamineDegr s22 > s200

c1 * k1 * s22
re32 DopMod2merForm {2.0}s7 > s6

c1 * k_2merForm * pow(s7, 2)
re33 DopWTasyn2merFormOnLamp s7 + s536 > s482

k_2merForm * s7 * s536
re34 DopWTasyn7merFormOnLamp s7 + s490 > s489

k_OligomerForm * s7 * s490
re35 DopWTasyn8merFormOnLamp s7 + s489 > s492

k_OligomerForm * s7 * s489
re36 DopWTasyn9merFormOnLamp s7 + s492 > s493

k_OligomerForm * s7 * s492
re37 WTasynLysosUptake s78 > s51 + s52

c3 * k1 * s78
re38 WTasyn2LysosUptake s85 > s51 + s53

c3 * k1 * s85
re4 WTasynDopModification s17 + s22 > s7

c1 * k1 * s17 * s22
re40 M/autophagyWTasyn4Degr s517 > s109

c2 * k_M_autophagyDegr * s517
re41 M/autophagyWTasyn8Degr s523 > s113

c2 * k_M_autophagyDegr * s523
re42 M/autophagyWTasyn3Degr s520 > s108

c2 * k_M_autophagyDegr * s520
re43 M/autophagyWTasyn2Degr s521 > s107

c2 * k_M_autophagyDegr * s521
re44 M/autophagyWTasyn7Degr s522 > s112

c2 * k_M_autophagyDegr * s522
re45 M/autophagyWTasyn5Degr s518 > s110

c2 * k_M_autophagyDegr * s518
re46 M/autophagyWTasyn6Degr s519 > s111

c2 * k_M_autophagyDegr * s519
re47 AggregForm s29 + s17 > s33

c1 * k_OligomerForm * s29 * s17
re48 DopModAutophagosomeUptake2mer s6 > s527

k_OligAutophagUptake * s6
re49 DopMod3merForm s6 + s7 > s5

c1 * k_OligomerForm * s6 * s7
re5 WTasynLampBind s17 + s51 > s78

k_WTasyn1_2merBindOnLamp * s17 * s51
re50 DopModAutophagosomeUptake3mer s5 > s531

k_OligAutophagUptake * s5
re51 DopMod4merForm s5 + s7 > s2

c1 * k_OligomerForm * s5 * s7
re52 DopMod3merProtBind s5 + s35 > s473

c1 * k_ProteasomeBind * s5 * s35
re53 DopModAutophagosomeUptake4mer s2 > s530

k_OligAutophagUptake * s2
re54 DopMod5merForm s2 + s7 > s1

c1 * k_OligomerForm * s2 * s7
re55 DopMod4merProtBind s2 + s35 > s474

c1 * k_ProteasomeBind * s2 * s35
re56 DopModAutophagosomeUptake5mer s1 > s529

k_OligAutophagUptake * s1
re57 DopMod6merForm s1 + s7 > s21

c1 * k_OligomerForm * s1 * s7
re58 DopMod5merProtBind s1 + s35 > s475

c1 * k_ProteasomeBind * s1 * s35
re59 DopModAutophagosomeUptake6mer s21 > s528

k_OligAutophagUptake * s21
re6 AutophagosomeUptakeWTasyn2mer s18 > s521

k_OligAutophagUptake * s18
re60 DopMod7merForm s21 + s7 > s25

c1 * k_OligomerForm * s21 * s7
re61 DopMod6merProtBind s21 + s35 > s476

c1 * k_ProteasomeBind * s21 * s35
re62 DopModAutophagosomeUptake7mer s25 > s526

k_OligAutophagUptake * s25
re63 DopMod8merForm s25 + s7 > s26

c1 * k_OligomerForm * s25 * s7
re64 DopMod7merProtBind s25 + s35 > s477

c1 * k_ProteasomeBind * s25 * s35
re65 DopModAutophagosomeUptake8mer s26 > s525

k_OligAutophagUptake * s26
re66 DopMod9merForm s26 + s7 > s27

c1 * k_OligomerForm * s26 * s7
re67 DopMod8merProtBind s26 + s35 > s478

c1 * k_ProteasomeBind * s26 * s35
re68 DopMod9merProtBind s27 + s35 > s479

c1 * k_ProteasomeBind * s27 * s35
re69 WTasyn2merCMADegr s53 > s211

c3 * k1 * s53
re7 3merForm s18 + s17 > s20

c1 * k_OligomerForm * s18 * s17
re70 WTasyn1merCMADegr s52 > s213

c3 * k1 * s52
re71 LampFree9merWT s501 > s29 + s51

k_LampFreeWTasyn * s501
re72 DopWTasyn3merFormOnLamp s482 + s7 > s483

k_OligomerForm * s482 * s7
re73 DopWTasyn4merFormOnLamp s483 + s7 > s484

k_OligomerForm * s483 * s7
re74 DopWTasyn5merFormOnLamp s484 + s7 > s491

k_OligomerForm * s484 * s7
re75 DopWTasyn6merFormOnLamp s491 + s7 > s490

k_OligomerForm * s491 * s7
re76 LampFree3merWT s494 > s20 + s51

k_LampFreeWTasyn * s494
re77 LampFree4merWT s495 > s24 + s51

k_LampFreeWTasyn * s495
re78 LampFree5merWT s496 > s23 + s51

k_LampFreeWTasyn * s496
re79 LampFree6merWT s498 > s32 + s51

k_LampFreeWTasyn * s498
re8 WTasyn2LampBind s18 + s51 > s85

k_WTasyn1_2merBindOnLamp * s18 * s51
re80 LampFree7merWT s499 > s31 + s51

k_LampFreeWTasyn * s499
re81 LampFree8merWT s500 > s30 + s51

k_LampFreeWTasyn * s500
re82 WTasyn8merBindOnLamp s500 + s30 > s51

k_WTOligBindOnLamp * s500 * s30
re83 WTasyn3merBindOnLamp s51 + s20 > s494

k_WTOligBindOnLamp * s51 * s20
re84 WTasyn4merBindOnLamp s51 + s24 > s495

k_WTOligBindOnLamp * s51 * s24
re85 WTasyn6merBindOnLamp s51 + s32 > s498

k_WTOligBindOnLamp * s51 * s32
re86 DopModWTasynCMAInhibition s51 + s7 > s536

k_DopModWTasynLampBind * s51 * s7
re87 M/autophagyDopModWTasyn4Degr s530 > s447

c2 * k_M_autophagyDegr * s530
re88 M/autophagyDopModWTasyn3Degr s531 > s446

c2 * k_M_autophagyDegr * s531
re89 M/autophagyDopModWTasyn2Degr s527 > s445

c2 * k_M_autophagyDegr * s527
re9 AutophagosomeUptakeWTasyn3mer s20 > s520

k_OligAutophagUptake * s20
re90 M/autophagyDopModWTasyn5Degr s529 > s448

c2 * k_M_autophagyDegr * s529
re91 M/autophagyDopModWTasyn6Degr s528 > s524

c2 * k_M_autophagyDegr * s528
re92 M/autophagyDopModWTasyn7Degr s526 > s524

c2 * k_M_autophagyDegr * s526
re93 M/autophagyDopModWTasyn8Degr s525 > s451

c2 * k_M_autophagyDegr * s525
re94 WTasyn2merFormOnLamp s17 + s78 > s85

k_2merForm * s17 * s78
re95 WTasyn3merFormOnLamp s17 + s85 > s494

k_OligomerForm * s17 * s85
re96 WTasyn4merFormOnLamp s17 + s494 > s495

k_OligomerForm * s17 * s494
re97 WTasyn5merFormOnLamp s17 + s495 > s496

k_OligomerForm * s17 * s495
re98 WTasyn6merFormOnLamp s496 + s17 > s498

k_OligomerForm * s496 * s17
re99 WTasyn7merFormOnLamp s498 + s17 > s499

k_OligomerForm * s498 * s17

Global parameters

Id Value
Total_Cytosolic_WTASYN_Dimer 22.0
Total_Cytosolic_WTASYN_Monomer 2603.0
Total_Cytosolic_WTASYN_Oligomers 112.0
k_2merForm 0.000000001462941015
k_DisRate 0.0000004999533748
k_DopModWTasynLampBind 0.0000000076715997
k_LampFreeWTasyn 0.0003044571674
k_M_autophagyDegr 0.1
k_OligAutophagUptake 0.0000000239034347
k_OligomerForm 0.00000003350497192
k_ProtOligDegr 0.000370096
k_ProteasomeBind 0.000000003424693672
k_WTOligBindOnLamp 0.000004
k_WTasyn1_2merBindOnLamp 0.0000006865455081

Local parameters

Id Value Reaction
k1 0.0294219 re1 (WTasynSynthesis)
k1 0.000000490556 re133 (AggregGrowth)
k1 0.0791823 re2 (DopProduction)
k1 0.00679501 re31 (DopamineDegr)
k1 0.00999558 re37 (WTasynLysosUptake)
k1 0.00995312 re38 (WTasyn2LysosUptake)
k1 0.000000674768 re4 (WTasynDopModification)
k1 0.1 re69 (WTasyn2merCMADegr)
k1 0.1 re70 (WTasyn1merCMADegr)

Assignment rules

Total_Cytosolic_WTASYN_Oligomers = s5 * c1 + s2 * c1 + s1 * c1 + s21 * c1 + s25 * c1 + s26 * c1 + s27 * c1 + s20 * c1 + s24 * c1 + s23 * c1 + s32 * c1 + s31 * c1 + s30 * c1 + s29 * c1
Total_Cytosolic_WTASYN_Monomer = s17 * c1 + s7 * c1
Total_Cytosolic_WTASYN_Dimer = s6 * c1 + s18 * c1

Rate rules

Algebraic rules

Trigger Assignments